SFRP2 (Homo sapiens): relations recorded in Comparative Toxicogenomics Database
This database curates links between chemicals and genes. Its gene-to-gene pairs are inferred by rule, often only because both genes are linked to the same chemical, so the cited papers may not show a direct effect.

SFRP2 controls expression of CTNNB1 [PMID 20069066]; NANOG [PMID 20069066]; POU5F1 [PMID 20069066].
SFRP2 has its expression controlled by BMP4 [PMID 34480604]; EGF [PMID 34480604]; FGF1 [PMID 34480604]; FGF2 [PMID 34480604, 37664457]; FGF9 [PMID 34480604]; HGF [PMID 34480604]; INHBA [PMID 34480604]; INS [PMID 28628672]; NOG [PMID 27188386]; WNT3A [PMID 34480604].
SFRP2 is affected by 2,3,7,8-tetrachlorodibenzodioxine [PMID 36370075]; 3-isobutyl-1-methyl-7H-xanthine [PMID 28628672]; 4,4'-sulfonyldiphenol [PMID 31601247]; 5-aza-2'-deoxycytidine [PMID 17848950, 17882284, 17923031, 18283316, 18404682, 19387464 and 1 more]; 5-fluorouracil [PMID 24737281]; Arsenic [PMID 25304211]; Arsenic Trioxide [PMID 22521957, 26705709]; CGP 52608 [PMID 28238834]; CHIR 99021 [PMID 34480604]; L-ascorbic acid [PMID 34480604]; L-ascorbic acid 2-phosphate [PMID 34480604]; Polyamines analog [PMID 19934284]; XAV939 [PMID 34480604]; acrylamide [PMID 28959563, 32763439]; aflatoxin B1 [PMID 27153756, 28943387]; all-trans-retinoic acid [PMID 21934132]; arotinoid acid [PMID 34480604]; arsenite(3-) [PMID 23974009]; atrazine [PMID 18585445]; benzo[a]pyrene [PMID 27901495]; bis(2-ethylhexyl) phthalate [PMID 31163220]; bisphenol A [PMID 28628672, 31601247, 37664457]; bisphenol F [PMID 28628672]; cadmium dichloride [PMID 12160620, 33453195]; cortisol [PMID 34480604].
SFRP2 is affected by cytarabine [PMID 21198554]; deguelin [PMID 19861542]; dexamethasone [PMID 25047013, 28628672]; dorsomorphin [PMID 27188386]; doxorubicin [PMID 25896364, 28608983, 29803840]; entinostat [PMID 26272509, 27188386]; fonofos [PMID 22847954]; fulvestrant [PMID 31601247]; indometacin [PMID 28628672]; lithium chloride [PMID 20069066]; methylmercury chloride [PMID 28001369, 34089799]; panobinostat [PMID 26272509, 27188386]; parathion [PMID 22847954]; phenylmercury acetate [PMID 26272509, 27188386]; rotenone [PMID 36586010]; terbufos [PMID 22847954]; trichostatin A [PMID 17923031, 18404682, 24935251, 26272509, 27188386]; triclosan [PMID 30510588]; valproic acid [PMID 23179753, 24383497, 24849673, 24896083, 26272509, 27188386 and 1 more].
SFRP2 is in a complex with RORA.